picrotoxinin
organism not stated, Comparative Toxicogenomics Database, MeSH C022961

Interactions in context:
- picrotoxinin binds to and results in decreased activity of RDL protein (PMID 12770577)
